Reaction: S-Adenosyl-L-methionine + tRNA(Thr)(GGU)-cytosine <-> S-Adenosyl-L-homocysteine + tRNA(Thr)(GGU)-5-methylcytosine (SABIO-RK)

Pyrococcus horikoshii: Methyltransferases (EC 2.1.1), PH1991 (O57712). Source: Archaeal NSUN6 catalyzes m5C72 modification on a wide-range of specific tRNAs (PMID 30541086).
  - S-Adenosyl-L-methionine + tRNA(Thr)(GGU)-cytosine => S-Adenosyl-L-homocysteine + tRNA(Thr)(GGU)-5-methylcytosine